Parageobacillus thermoglucosidasius NCIMB 11955 genome-scale model (BioModels BIOMD0000001084): 00010 - Glycolysis / Gluconeogenesis
Organism: Parageobacillus thermoglucosidasius
47 reactions and 87 genes.

1. ATP:oxaloacetate carboxy-lyase (transphosphorylating (PPCK), EC 4.1.1.49
   ATP + Oxaloacetate + H+ -> CO2 + Phosphoenolpyruvate + ADP  (cytosol)
   Genes: RTMO05053
   Rhea 18617; KEGG R00341; MetaNetX MNXR103099

2. ATP:pyruvate 2-O-phosphotransferase (PYK), EC 2.7.1.40
   Phosphoenolpyruvate + ADP -> ATP + Pyruvate  (cytosol)
   Genes: RTMO02253
   Rhea 18157; KEGG R00200; MetaNetX MNXR103371

3. pyruvate:thiamin diphosphate acetaldehydetransferase (decarboxylating) (PDHam1hi), EC 1.2.4.1, 2.2.1.6, 4.1.1.1
   Pyruvate + Thiamine diphosphate + H+ -> 2-Hydroxyethyl-ThPP + CO2  (cytosol)
   Genes: RTMO00831 or RTMO00549 or RTMO03630 or RTMO02719 or RTMO00138 or RTMO04026 or RTMO00139 or RTMO02716 or RTMO00832
   KEGG R00014; MetaNetX MNXR102428

4. pyruvate dehydrogenase (acetyl-transferring) (AHETHMPPR), EC 1.2.4.1
   Enzyme N6-(lipoyl)lysine + 2-Hydroxyethyl-ThPP <-> S-Acetyldihydrolipoamide-E + Thiamine diphosphate  (cytosol)
   Genes: RTMO00831 or RTMO03630 or RTMO04026 or RTMO00138 or RTMO00139 or RTMO00832
   KEGG R03270; MetaNetX MNXR108063

5. acetyl-CoA:enzyme N6-(dihydrolipoyl)lysine S-acetyltransferase (ACENLAT), EC 2.3.1.12
   S-Acetyldihydrolipoamide-E + CoA <-> Dihydrolipoamide-E + Acetyl-CoA  (cytosol)
   Genes: RTMO01601 or RTMO00137 or RTMO00828 or RTMO03629
   Rhea 17017; KEGG R02569; MetaNetX MNXR107584

6. enzyme N6-(dihydrolipoyl)lysine:NAD+ oxidoreductase (EN6LYOR), EC 1.8.1.4
   Dihydrolipoamide-E + NAD+ <-> Enzyme N6-(lipoyl)lysine + NADH + H+  (cytosol)
   Genes: RTMO00135 or RTMO00827 or RTMO01152
   Rhea 15045; KEGG R07618; MetaNetX MNXR111220

7. pyruvate:[dihydrolipoyllysine-residue acetyltransferase]-lipoyllysine 2-oxidoreductase (decarboxylating, acceptor-acetylating) (PYRLLOR), EC 1.2.4.1
   Enzyme N6-(lipoyl)lysine + Pyruvate + H+ -> S-Acetyldihydrolipoamide-E + CO2  (cytosol)
   Genes: RTMO05981
   KEGG R01699

8. (S)-Lactate:NAD+ oxidoreductase (LDH_L), EC 1.1.1.27
   (S)-Lactate + NAD+ <-> Pyruvate + NADH + H+  (cytosol)
   Genes: RTMO04782 or RTMO04783
   Rhea 23444; KEGG R00703; MetaNetX MNXR101040

9. GTP:pyruvate 2-O-phosphotransferase (PYK3), EC 2.7.1.40
   GDP + Phosphoenolpyruvate -> Pyruvate + GTP  (cytosol)
   Genes: RTMO02253
   Rhea 30295; KEGG R00430; MetaNetX MNXR100460

10. CTP:pyruvate 2-O-phosphotransferase (PYK4), EC 2.7.1.40
   Phosphoenolpyruvate + CDP -> Pyruvate + CTP + H+  (cytosol)
   Genes: RTMO02253
   Rhea 56952; KEGG R00572; MetaNetX MNXR103373

11. CTP:D-fructose-6-phosphate 1-phosphotransferase (F6PCPT), EC 2.7.1.11
   CTP + H+ + D-Fructose 6-phosphate -> D-Fructose + CDP  (cytosol)
   Genes: RTMO05024
   KEGG R00767; MetaNetX MNXR106674 Closed in the default model.

12. D-fructose-1,6-bisphosphate D-glyceraldehyde-3-phosphate-lyase (glycerone-phosphate-forming) (FBA), EC 4.1.2.13
   D-Fructose <-> Glyceraldehyde 3-phosphate + Glyceronephosphate  (cytosol)
   Genes: RTMO03967
   Rhea 14729; KEGG R01068; MetaNetX MNXR99459

13. D-glyceraldehyde-3-phosphate aldose-ketose-isomerase (TPI), EC 5.3.1.1
   Glyceronephosphate <-> Glyceraldehyde 3-phosphate  (cytosol)
   Genes: RTMO02321
   Rhea 18585; KEGG R01015; MetaNetX MNXR104918

14. glyceraldehyde-3-phosphate dehydrogenase (GAPD), EC 1.2.1.12
   Glyceraldehyde 3-phosphate + NAD+ + Orthophosphate -> 3-Phospho-D-glyceroyl + NADH  (cytosol)
   Genes: RTMO06185
   Rhea 10303, 10300; KEGG R01061; MetaNetX MNXR100040

15. D-glyceraldehyde-3-phosphate:NADP+ oxidoreductase (phosphorylating) (GAPDH), EC 1.2.1.13, 1.2.1.59
   3-Phospho-D-glyceroyl + NADPH -> Glyceraldehyde 3-phosphate + NADP+ + Orthophosphate  (cytosol)
   Genes: RTMO05021
   Rhea 10296; KEGG R01063; MetaNetX MNXR100041

16. ATP:3-phospho-D-glycerate 1-phosphotransferase (PGK), EC 2.7.2.3
   3-Phospho-D-glycerate + ATP + H+ <-> 3-Phospho-D-glyceroyl + ADP  (cytosol)
   Genes: RTMO02322
   Rhea 14801; KEGG R01512; MetaNetX MNXR102538

17. beta-D-Fructose 1,6-bisphosphate 1-phosphohydrolase (FBP), EC 3.1.3.11
   H2O + D-Fructose -> H+ + D-Fructose 6-phosphate + Orthophosphate  (cytosol)
   Genes: RTMO03964
   KEGG R04780; MetaNetX MNXR96239

18. UTP:D-fructose-6-phosphate 1-phosphotransferase (F6PUPT), EC 2.7.1.11
   UTP + D-Fructose 6-phosphate -> UDP + D-Fructose  (cytosol)
   Genes: RTMO05024
   KEGG R00769; MetaNetX MNXR106676 Closed in the default model.

19. ITP:D-fructose-6-phosphate 1-phosphotransferase (F6PIPT), EC 2.7.1.11
   ITP + D-Fructose 6-phosphate -> D-Fructose + IDP  (cytosol)
   Genes: RTMO05024
   KEGG R00770; MetaNetX MNXR106677 Closed in the default model.

20. ITP:pyruvate 2-O-phosphotransferase (PYK5), EC 2.7.1.40
   Phosphoenolpyruvate + IDP -> Pyruvate + ITP  (cytosol)
   Genes: RTMO02253
   Rhea 56956; KEGG R00724; MetaNetX MNXR103374

21. D-glucose-6-phosphate aldose-ketose-isomerase (PGI), EC 5.3.1.9
   D-Fructose 6-phosphate <-> Glucose 6-phosphate  (cytosol)
   Genes: RTMO03139 or RTMO02767
   Rhea 11816; KEGG R00771; MetaNetX MNXR106678

22. 6-phospho-beta-D-glucosyl-(1->4)-D-glucose 6-phosphoglucohydrolase (CELLPGH), EC 3.2.1.86
   H2O + 6-Phospho-beta-D-glucosyl-(1,4)-D-glucose <-> D-Glucose + Glucose 6-phosphate  (cytosol)
   Genes: RTMO03636 or RTMO02650
   KEGG R00839, R06112

23. alpha-D-glucose 1,6-phosphomutase (PGMT), EC 5.4.2.2, 5.4.2.8, 5.4.2.5
   D-Glucose <-> Glucose 6-phosphate  (cytosol)
   Genes: RTMO05282 or RTMO02036
   KEGG R08639; MetaNetX MNXR102548

24. Hexokinase (D-glucose:ATP) (HEX1), EC 2.7.1.199
   D-Glucose + Protein N(pi)-phospho-L-histidine -> Glucose 6-phosphate + prohis  (cytosol)
   Genes: RTMO01045 or RTMO01762 or RTMO01651 or RTMO01418 or RTMO01653 or RTMO01493 or RTMO01633 or RTMO02850 or RTMO00292 or RTMO02653 or RTMO01785 or RTMO01763 or RTMO02849 or RTMO00973 or RTMO02649 or RTMO01416 or RTMO01652 or RTMO03198 or RTMO01415 or RTMO00881 or RTMO01492 or RTMO03200 or RTMO00511 or RTMO00506 or RTMO02812 or RTMO03199 or RTMO01417 or RTMO02809 or RTMO02654 or RTMO01761
   Rhea 33367; KEGG R02738; MetaNetX MNXR107699

25. ATP:D-fructose-6-phosphate 1-phosphotransferase (PFK), EC 2.7.1.11
   ATP + D-Fructose 6-phosphate -> D-Fructose + ADP  (cytosol)
   Genes: RTMO05024
   KEGG R04779; MetaNetX MNXR102513

26. 2-phospho-D-glycerate hydro-lyase (phosphoenolpyruvate-forming) (ENO), EC 4.2.1.11
   2-Phospho-D-glycerate <-> H2O + Phosphoenolpyruvate  (cytosol)
   Genes: RTMO02318
   Rhea 10164; KEGG R00658; MetaNetX MNXR97932

27. UTP:pyruvate 2-O-phosphotransferase (PYK2), EC 2.7.1.40
   UDP + Phosphoenolpyruvate -> Pyruvate + UTP  (cytosol)
   Genes: RTMO02253
   Rhea 56948; KEGG R00659; MetaNetX MNXR103372

28. dGTP:pyruvate 2-O-phosphotransferase (AGPOP), EC 2.7.1.40
   dGDP + Phosphoenolpyruvate -> Pyruvate + dGTP  (cytosol)
   Genes: RTMO02253
   Rhea 30791; KEGG R01858; MetaNetX MNXR95613

29. Acetaldehyde:NAD+ oxidoreductase (ALDD2x), EC 1.2.1.3
   H2O + NAD+ + Acetaldehyde -> Acetate + NADH + 2 H+  (cytosol)
   Genes: RTMO02613 or RTMO03923 or RTMO02577 or RTMO02625 or RTMO03151 or RTMO00551 or RTMO01884
   Rhea 25294; KEGG R00710; MetaNetX MNXR95749

30. Acetate:CoA ligase (AMP-forming) (ACS), EC 6.2.1.1
   CoA + ATP + Acetate -> Pyrophosphate + AMP + Acetyl-CoA  (cytosol)
   Genes: RTMO00940 or RTMO01624 or RTMO02405 or RTMO02238
   Rhea 23176; KEGG R00235; MetaNetX MNXR95413

31. Alcohol dehydrogenase (ethanol) (ALCD2x), EC 1.1.1.1
   NADH + H+ + Acetaldehyde <-> NAD+ + Ethanol  (cytosol)
   Genes: RTMO01820 or RTMO03537 or RTMO02838 or RTMO02777 or RTMO01391 or RTMO00469 or RTMO00911 or RTMO02626 or RTMO01824
   Rhea 25290; KEGG R00754; MetaNetX MNXR95725

32. ATP:D-fructose 6-phosphotransferase (HEX7), EC 2.7.1.1, 2.7.1.4
   D-Fructose + ATP -> D-Fructose 6-phosphate + ADP  (cytosol)
   Genes: RTMO02454
   KEGG R00867; MetaNetX MNXR100614

33. 2-Hydroxybutyrate:NAD+ oxidoreductase (2HBO), EC 1.1.1.27
   2-Hydroxybutanoic acid + NAD+ -> NADH + 2 H+ + 2-Oxobutanoate  (cytosol)
   Genes: RTMO04783 or RTMO04782
   Rhea 36371; KEGG R01000; MetaNetX MNXR139020

34. ATP:propanoate adenylyltransferase (PRPNTEAT), EC 6.2.1.1, 6.2.1.17
   Propanoate + ATP + 2 H+ -> Propionyladenylate + Pyrophosphate  (cytosol)
   Genes: RTMO00940 or RTMO01624 or RTMO02405 or RTMO02238
   KEGG R01354; MetaNetX MNXR106947

35. Propionyladenylate:CoA propionyltransferase (PAMPT), EC 6.2.1.1, 6.2.1.17
   Propionyladenylate + CoA -> AMP + H+ + Propanoyl-CoA  (cytosol)
   Genes: RTMO02238 or RTMO00940 or RTMO02405 or RTMO01624
   KEGG R00926; MetaNetX MNXR106754

36. D-phosphoglycerate 2,3-phosphomutase (PGM), EC 5.4.2.1, 5.4.2.11, 5.4.2.12
   2-Phospho-D-glycerate <-> 3-Phospho-D-glycerate  (cytosol)
   Genes: RTMO02320
   Rhea 15901; KEGG R01518; MetaNetX MNXR102547

37. ATP:Sedoheptulose 7-phosphate 1-phosphotransferase (PFK_3), EC 2.7.1.11, 2.7.1.-
   Sedoheptulose + ATP -> D-Sedoheptulose + ADP  (cytosol)
   Genes: RTMO05024
   Rhea 31443; KEGG R01843; MetaNetX MNXR102510

38. 4-Aminobutyraldehyde:NAD+ oxidoreductase (4ABUTD), EC 1.2.1.3
   H2O + 4-Aminobutanal + NADP+ -> 4-Aminobutanoate + NADPH + 2 H+  (cytosol)
   Genes: RTMO03923 or RTMO02577 or RTMO02613 or RTMO03151 or RTMO02625 or RTMO01884 or RTMO00551
   Rhea 30803; KEGG R01986; MetaNetX MNXR94991

39. D-fructose 1-phosphate D-glyceraldehyde-3-phosphate-lyase (F1PL), EC 4.1.2.13
   D-Fructose 1-phosphate -> D-Glyceraldehyde + Glyceronephosphate  (cytosol)
   Genes: RTMO03967
   Rhea 30851; KEGG R02568; MetaNetX MNXR99460

40. D-Glyceraldehyde:NAD+ oxidoreductase (GLYALDDr), EC 1.2.1.3
   H2O + NAD+ + D-Glyceraldehyde <-> D-Glycerate + NADH + 2 H+  (cytosol)
   Genes: RTMO02625 or RTMO02613 or RTMO01884 or RTMO03151 or RTMO00551 or RTMO03923 or RTMO02577
   Rhea 30783; KEGG R01752; MetaNetX MNXR100310

41. 3-Mercaptolactate:NAD+ oxidoreductase (MERCPPYROR), EC 1.1.1.27
   Mercaptopyruvate + NADH + H+ -> 3-Mercaptolactate + NAD+  (cytosol)
   Genes: RTMO04783 or RTMO04782
   KEGG R03104; MetaNetX MNXR107949

42. dihydrolipoylprotein:NAD+ oxidoreductase (GCCc), EC 1.8.1.4
   Dihydrolipoylprotein + NAD+ -> Lipoylprotein + NADH + H+  (cytosol)
   Genes: RTMO00135 or RTMO01152 or RTMO00827
   Rhea 15045; KEGG R03815; MetaNetX MNXR100069

43. (S)-Methylmalonate semialdehyde:NAD+ oxidoreductase (ALDH), EC 1.2.1.3
   H2O + (S)-Methylmalonate semialdehyde + NAD+ -> Methylmalonate + NADH + H+  (cytosol)
   Genes: RTMO03151 or RTMO00551 or RTMO03923 or RTMO02577 or RTMO02625 or RTMO02613 or RTMO01884
   Rhea 31043; KEGG R03869; MetaNetX MNXR95762

44. protein-N(pi)-phosphohistidine:salicin 6-phosphotransferase (SALCNPT), EC 2.7.1.69
   Salicin + Protein N(pi)-phospho-L-histidine -> Salicin 6-phosphate + prohis  (cytosol)
   Genes: RTMO00973 or RTMO01762 or RTMO01633 or RTMO02654 or RTMO01653 or RTMO01651 or RTMO02850 or RTMO01418 or RTMO02849 or RTMO01416 or RTMO01785 or RTMO02649 or RTMO02653 or RTMO01763 or RTMO00511 or RTMO01415 or RTMO01652 or RTMO00292 or RTMO01492 or RTMO00881 or RTMO00506 or RTMO03198 or RTMO01493 or RTMO01417 or RTMO02809 or RTMO03199 or RTMO02812 or RTMO01761 or RTMO03200 or RTMO01045
   KEGG R04394; MetaNetX MNXR108864

45. Salicin 6-phosphate glucohydrolase (SALCN6PH), EC 3.2.1.86
   H2O + Salicin 6-phosphate -> Salicyl + Glucose 6-phosphate  (cytosol)
   Genes: RTMO03636 or RTMO02650
   Rhea 33127; KEGG R05134; MetaNetX MNXR109345

46. protein-N(pi)-phosphohistidine:arbutin 6-phosphotransferase (ARBTPT), EC 2.7.1.69
   Arbutin + Orthophosphate -> H2O + Arbutin 6-phosphate  (cytosol)
   Genes: RTMO01762 or RTMO01416 or RTMO01045 or RTMO01418 or RTMO01651 or RTMO01493 or RTMO01633 or RTMO00292 or RTMO01785 or RTMO01653 or RTMO00506 or RTMO02653 or RTMO02850 or RTMO00973 or RTMO02849 or RTMO02649 or RTMO00881 or RTMO03198 or RTMO03200 or RTMO01492 or RTMO01763 or RTMO02812 or RTMO00511 or RTMO01415 or RTMO01652 or RTMO01761 or RTMO01417 or RTMO02654 or RTMO02809 or RTMO03199
   KEGG R05132; MetaNetX MNXR109343

47. Arbutin 6-phosphate glucohydrolase (AB6PGH), EC 3.2.1.86
   H2O + Arbutin 6-phosphate + H+ -> p-Benzenediol + Glucose 6-phosphate  (cytosol)
   Genes: RTMO03636 or RTMO02650
   Rhea 28510; KEGG R05133; MetaNetX MNXR109344

Genes: RTMO00831, RTMO00549, RTMO03630, RTMO02719, RTMO00138, RTMO04026, RTMO00139, RTMO02716, RTMO00832, RTMO02253, RTMO00940, RTMO01624, RTMO02405, RTMO02238, RTMO05053, RTMO02318, RTMO04782, RTMO04783, RTMO02613, RTMO03923, RTMO02577, RTMO02625, RTMO03151, RTMO00551, RTMO01884, RTMO01820, RTMO03537, RTMO02838, RTMO02777, RTMO01391, RTMO00469, RTMO00911, RTMO02626, RTMO01824, RTMO05024, RTMO03139, RTMO02767, RTMO03636, RTMO02650, RTMO02454, RTMO02321, RTMO05021, RTMO03967, RTMO02322, RTMO02320, RTMO01601, RTMO00137, RTMO00828, RTMO03629, RTMO01045, RTMO01762, RTMO01651, RTMO01418, RTMO01653, RTMO01493, RTMO01633, RTMO02850, RTMO00292, RTMO02653, RTMO01785, RTMO01763, RTMO02849, RTMO00973, RTMO02649, RTMO01416, RTMO01652, RTMO03198, RTMO01415, RTMO00881, RTMO01492, RTMO03200, RTMO00511, RTMO00506, RTMO02812, RTMO03199, RTMO01417, RTMO02809, RTMO02654, RTMO01761, RTMO00135, RTMO01152, RTMO00827, RTMO03964, RTMO05282, RTMO02036, RTMO05981, RTMO06185